Organism: Homo sapiens
Source: miRTarBase
Content: experimentally tested microRNA to target interactions; genes are those of the organism named

Weak evidence from HITS-CLIP, PMID 21572407 (9):
CNTNAP5, ADD2, BACH2, SVIP, NCK2, SIK3, CXCL5, MFAP5, HHIP

Weak evidence from HITS-CLIP, PMID 23313552 (5):
- RBMXL1 (RBMX like 1)
- SHOC2 (SHOC2 leucine rich repeat scaffold protein)
- STX16 (syntaxin 16)
- EPDR1 (ependymin related 1)
- LAMP3 (lysosome associated membrane protein 3)

Weak evidence from HITS-CLIP, PMID 23824327 (4):
- ARHGAP6 (Rho GTPase activating protein 6)
- LANCL3 (LanC like family member 3)
- PALS2 (protein associated with LIN7 2, MAGUK p55 family member)
- RAPGEFL1 (Rap guanine nucleotide exchange factor like 1)

Weak evidence from HITS-CLIP, PMID 27418678 (3):
- B3GAT2 (beta-1,3-glucuronyltransferase 2)
- NRP2 (neuropilin 2)
- ZNF587 (zinc finger protein 587)

Weak evidence from PAR-CLIP, HITS-CLIP, PMID 21572407 (1):
RC3H1

Weak evidence from PAR-CLIP, PMID 20371350 (15):
CCDC80 CRKL TRMT112 LRRC58 NHS NR3C1 ACVR2B TMPPE MYLIP FOXK1 KCNC4 PANK3 EXOC8 YTHDF1 ADD3

Weak evidence from PAR-CLIP, PMID 21572407 (62):
- ABHD18 (abhydrolase domain containing 18)
- ACSM2B (acyl-CoA synthetase medium chain family member 2B)
- ANGPTL3 (angiopoietin like 3)
- BOLA3 (bolA family member 3)
- BTN3A3 (butyrophilin subfamily 3 member A3)
- C8orf33 (chromosome 8 open reading frame 33)
- CA8 (carbonic anhydrase 8 (inactive))
- CCND2 (cyclin D2)
- DDHD2 (DDHD domain containing 2)
- DDX52 (DExD-box helicase 52)
- DSN1 (DSN1 component of MIS12 kinetochore complex)
- DUSP8 (dual specificity phosphatase 8)
- EPC2 (enhancer of polycomb 2)
- FKBP1A (FKBP prolyl isomerase 1A)
- GIMAP4 (GTPase, IMAP family member 4)
- GNL3 (G protein nucleolar 3)
- HSBP1 (heat shock factor binding protein 1)
- HSPA13 (heat shock protein family A (Hsp70) member 13)
- HSPA4L (heat shock protein family A (Hsp70) member 4 like)
- KLRC3 (killer cell lectin like receptor C3)
- KYAT3 (kynurenine aminotransferase 3)
- LHFPL2 (LHFPL tetraspan subfamily member 2)
- LIN28B (lin-28 RNA binding posttranscriptional regulator B)
- LNPK (lunapark, ER junction formation factor)
- LUZP2 (leucine zipper protein 2)
- MXD1 (MAX dimerization protein 1)
- OCRL (OCRL inositol polyphosphate-5-phosphatase)
- PARP15 (poly(ADP-ribose) polymerase family member 15)
- PDE12 (phosphodiesterase 12)
- PIGW (phosphatidylinositol glycan anchor biosynthesis class W)
- PITX2 (paired like homeodomain 2)
- PMEPA1 (prostate transmembrane protein, androgen induced 1)
- PRICKLE2 (prickle planar cell polarity protein 2)
- PRR14L (proline rich 14 like)
- RAC1 (Rac family small GTPase 1)
- RAP1A (RAP1A, member of RAS oncogene family)
- RAP1B (RAP1B, member of RAS oncogene family)
- SART3 (spliceosome associated factor 3, U4/U6 recycling protein)
- SDHD (succinate dehydrogenase complex subunit D)
- SLC35D4 (solute carrier family 35 member D4)
- SNX5 (sorting nexin 5)
- SPC25 (SPC25 component of NDC80 kinetochore complex)
- SYF2 (SYF2 pre-mRNA splicing factor)
- TACC1 (transforming acidic coiled-coil containing protein 1)
- TFDP1 (transcription factor Dp-1)
- TTC8 (tetratricopeptide repeat domain 8)
- UBE3A (ubiquitin protein ligase E3A)
- UBR7 (ubiquitin protein ligase E3 component n-recognin 7)
- VGLL2 (vestigial like family member 2)
- WWTR1 (WW domain containing transcription regulator 1)
- XKR4 (XK related 4)
- XKR9 (XK related 9)
- YOD1 (YOD1 deubiquitinase)
- ZBTB44 (zinc finger and BTB domain containing 44)
- ZCCHC9 (zinc finger CCHC-type containing 9)
- ZFP36L1 (ZFP36 like 1 zinc finger CCCH-type)
- ZFP37 (ZFP37 zinc finger protein)
- ZNF267 (zinc finger protein 267)
- ZNF383 (zinc finger protein 383)
- ZNF516 (zinc finger protein 516)
- ZNF652 (zinc finger protein 652)
- ZNF681 (zinc finger protein 681)

Weak evidence from PAR-CLIP, PMID 22012620 (14):
ETNK1 FBXO22 GTF2A1 MAPK7 MLLT3 PAK2 PARD6B SHISA9 SLC9A4 TMTC1 UST ZFC3H1 ZFP42 ZNF148

Weak evidence from PAR-CLIP, PMID 22100165 (6):
- ABCG2 (ATP binding cassette subfamily G member 2 (JR blood group))
- ACSL4 (acyl-CoA synthetase long chain family member 4)
- ATAD5 (ATPase family AAA domain containing 5)
- ENOX1 (ecto-NOX disulfide-thiol exchanger 1)
- TRPS1 (transcriptional repressor GATA binding 1)
- TYRP1 (tyrosinase related protein 1)

Weak evidence from PAR-CLIP, PMID 23446348 (32):
- ABCF1 (ATP binding cassette subfamily F member 1)
- ATXN1 (ataxin 1)
- CAMSAP2 (calmodulin regulated spectrin associated protein family member 2)
- CYP4F11 (cytochrome P450 family 4 subfamily F member 11)
- DDX55 (DEAD-box helicase 55)
- EMC7 (ER membrane protein complex subunit 7)
- FOCAD (focadhesin)
- FZD5 (frizzled class receptor 5)
- GSK3B (glycogen synthase kinase 3 beta)
- GSR (glutathione-disulfide reductase)
- H3C2 (H3 clustered histone 2)
- HOXA11 (homeobox A11)
- KLHL9 (kelch like family member 9)
- MYBPC1 (myosin binding protein C1)
- NPM3 (nucleophosmin/nucleoplasmin 3)
- PER1 (period circadian regulator 1)
- PHACTR2 (phosphatase and actin regulator 2)
- PITPNC1 (phosphatidylinositol transfer protein cytoplasmic 1)
- PRKCD (protein kinase C delta)
- RAB32 (RAB32, member RAS oncogene family)
- SCAF4 (SR-related CTD associated factor 4)
- SLC25A27 (solute carrier family 25 member 27)
- SP1 (Sp1 transcription factor)
- SYP (synaptophysin)
- TNFSF9 (TNF superfamily member 9)
- TRIM2 (tripartite motif containing 2)
- TRIM35 (tripartite motif containing 35)
- VEGFA (vascular endothelial growth factor A)
- ZBED3 (zinc finger BED-type containing 3)
- ZDHHC5 (zDHHC palmitoyltransferase 5)
- ZER1 (zyg-11 related cell cycle regulator)
- ZIC5 (Zic family zinc finger 5)

Weak evidence from PAR-CLIP, PMID 23592263 (12):
- NFAT5 (nuclear factor of activated T cells 5)
- FXN (frataxin)
- BTF3L4 (basic transcription factor 3 like 4)
- BTBD3 (BTB domain containing 3)
- SRSF1 (serine and arginine rich splicing factor 1)
- NUS1 (NUS1 dehydrodolichyl diphosphate synthase subunit)
- SLC38A1 (solute carrier family 38 member 1)
- NCOA3 (nuclear receptor coactivator 3)
- LINC02872 (long independently transcribed non-coding RNA 2872)
- MIER3 (MIER family member 3)
- MSANTD3 (Myb/SANT DNA binding domain containing 3)
- TAOK1 (TAO kinase 1)

Weak evidence from PAR-CLIP, PMID 24398324 (6):
ABL2, AVPR1A, CCND1, FZD6, SNRPB2, TNRC6A

Weak evidence from PAR-CLIP, PMID 26701625 (4):
AFF1, MLX, NPLOC4, ULBP2

Weak evidence from PAR-CLIP, PMID 27292025 (1):
- TPR (translocated promoter region, nuclear basket protein)

microRNA: hsa-miR-5692b
